Possible Homo sapiens genes, matched automatically to the figure's text: GDA, APRT, ADO, ASL, GMPR, GMPS

Caption: Metabolic flux through the purine salvage pathway in L. donovani. Heavy blue arrows highlight the major flux of substrates through the purine salvage pathway as deduced from genetic and biochemical experiments. The minor activities are represented by black arrows, and the dashed line indicates that the phosphoribosylation of guanine most likely does not occur under physiological conditions in Leishmania. Abbreviations: APRT, adenine phosphoribosyltransferase; HGPRT, hypoxanthine-guanine phosphoribosyltransferase; XPRT, xanthine phosphoribosyltransferase; AK, adenosine kinase; AAH, adenine aminohydrolase; GDA, guanine deaminase; ADSS, adenylosuccinate synthetase; ASL, adenylosuccinate lyase; AMPDA, AMP deaminase; IMPDH, inosine monophosphate dehydrogenase; GMPS, GMP synthase; GMPR, GMP reductase; NH, nucleoside hydrolase; ADO, adenosine; ADE, adenine; INO, inosine; HYP, hypoxanthine; GUO, guanosine; GUA, guanine; XAO, xanthosine; XAN, xanthine.
Paper: Purine salvage in Leishmania: complex or simple by design?. Jan M. Boitz, et al. Trends Parasitol. ;28(8):345-352. PMC3429121, F2
Pathway figure: Metabolic flux through the purine salvage pathway in L
